Left side:
- 6-deoxo-28-norcastasterone: CHEBI:188995; formula C27H48O4, charge 0; SMILES CC(C)C[C@@H](O)[C@H](O)[C@@H](C)[C@H]1CC[C@H]2[C@@H]3CC[C@H]4C[C@H](O)[C@H](O)C[C@]4(C)[C@H]3CC[C@]12C
- 2 x reduced [NADPH--hemoprotein reductase]: GENERIC:11964; reactive part FMNH2 (CHEBI:57618)
- 2 x O2 [dioxygen]: CHEBI:15379; formula O2, charge 0; SMILES O=O
Right side:
- 28-norcastasterone: CHEBI:188997; formula C27H46O5, charge 0; SMILES CC(C)C[C@@H](O)[C@H](O)[C@@H](C)[C@H]1CC[C@H]2[C@@H]3CC(=O)[C@H]4C[C@H](O)[C@H](O)C[C@]4(C)[C@H]3CC[C@]12C
- 2 x oxidized [NADPH--hemoprotein reductase]: GENERIC:11965; reactive part FMN (CHEBI:58210)
- 2 x H(+) [hydron]: CHEBI:15378; formula H, charge 1; SMILES [H+]
- 3 x H2O [water]: CHEBI:15377; formula H2O, charge 0; SMILES O
Reaction SMILES (left to right): [H][C@@]12CC[C@]3([H])[C@]([H])(CC[C@@]4(C)[C@@]3([H])CC[C@]4([H])[C@H](C)[C@@H](O)[C@H](O)CC(C)C)[C@@]1(C)C[C@@H](O)[C@@H](O)C2.CC1=C(C)C=C2C(=C1)NC1=C(NC(=O)NC1=O)N2C[C@H](O)[C@H](O)[C@H](O)COP(=O)([O-])[O-].CC1=C(C)C=C2C(=C1)NC1=C(NC(=O)NC1=O)N2C[C@H](O)[C@H](O)[C@H](O)COP(=O)([O-])[O-].O=O.O=O>>[H][C@@]12CC(=O)[C@@]3([H])C[C@H](O)[C@H](O)C[C@]3(C)[C@@]1([H])CC[C@@]1(C)[C@@]2([H])CC[C@]1([H])[C@H](C)[C@@H](O)[C@H](O)CC(C)C.CC1=C(C)C=C2C(=C1)/N=C1/C(=O)[N-]C(=O)N=C1N2C[C@H](O)[C@H](O)[C@H](O)COP(=O)([O-])[O-].CC1=C(C)C=C2C(=C1)/N=C1/C(=O)[N-]C(=O)N=C1N2C[C@H](O)[C@H](O)[C@H](O)COP(=O)([O-])[O-].[H]O[H].[H]O[H].[H]O[H].[H+].[H+]
Status: approved, chemically balanced.

Enzymes curated in Swiss-Prot (1 proteins, 1 organisms):
- Arabidopsis thaliana (Mouse-ear cress): CYP85A2, Cytochrome P450 85A2 (Q940V4; physiological direction left-to-right; experimental; PMID:11402205)

Literature: PMID:22170941

These participants make up RHEA:70147: 6-deoxo-28-norcastasterone + 2 reduced [NADPH--hemoprotein reductase] + 2 O2 = 28-norcastasterone + 2 oxidized [NADPH--hemoprotein reductase] + 3 H2O + 2 H(+)
Comment: Multi-step reaction: RHEA:70151 and RHEA:70155
